# D-mannonate hydro-lyase
KEGG reaction R05606

Equation:
D-Mannonate <=> 2-Dehydro-3-deoxy-D-gluconate + H2O

Compounds:
H2O (C00001, H2O)
2-Dehydro-3-deoxy-D-gluconate (C00204, C6H10O6)
D-Mannonate (C00514, C6H12O7)

Substrate-product pairs:
2-Dehydro-3-deoxy-D-gluconate / D-Mannonate (RC00543)

Pathways:
Pentose and glucuronate interconversions (map00040)
Metabolic pathways (map01100)
Microbial metabolism in diverse environments (map01120)

Modules:
Glucuronate degradation, glucuronate => pyruvate + glyceraldehyde-3P (M00061)

Enzymes:
mannonate dehydratase (EC 4.2.1.8)

Orthologs:
mannonate dehydratase (uxuA, K01686): E. coli uxuA
mannonate dehydratase (rspA, manD, K08323): E. coli rspA

Cross-references:
RHEA: 20100
